Schematic showing the roles of specific Leloir pathway enzymes that facilitate galactose metabolism
Reversible Upregulation of the Senescence-Associated Beta-Galactosidase Marker Induced by Cell Detachment in Cancer Cells. Nina Semenova, et al. Cells. 2025 Nov;14(21). PMC12609888, F6

Schematic showing the roles of specific Leloir pathway enzymes that facilitate galactose metabolism. Lactose can be converted to galactose, which in turn can be converted to glucose via multiple possible paths. GALM and GALK1 activity convert galactose into galactose-1-phosphate, which is then metabolized by GALT to glucose-1-phosphate. Glucose-1-phosphate can either be converted via PGM1 and PGM2 to glucose-6-phosphate (which can then enter the pentose phosphate pathway (PPP) and glycolysis pathway), or it can be metabolized via PGM2L1 to glucose-1,6-P2, which acts as an allosteric inhibitor of enzymes HK and PGM2, thereby also inhibiting PPP and glycolysis. Dotted arrows indicate negative feedback regulation. Enzymes GALK1 and UGP2 are highlighted in the schematic with heavy black outlines

Possible Homo sapiens genes, matched automatically to the figure's text: GLB1, GAL, GALM, PGM2L1, GALK1, GLC1P, GALT, PGM1, PGM2, UGP2, GALE
